# response to adhesion
Organism: Homo sapiens
Source: GO Intercell, mainclass

Members (251):
ABL1, ABL2, ACTB, ACTR2, ACTR3, ALPK2, AMOT, AMOTL1, AMOTL2, ANK1, ANKFN1, ANKRD6, AQP1, ARF4, ARF6, ARFGEF1, ARHGAP35, ARHGEF11, ARL14, ATN1, BRSK1, BRSK2, CAMSAP3, CAP1, CAP2, CARMIL2, CCDC66, CCDC85C, CCL19, CCL21, CCL4, CCR7, CD3G, CDC42, CDC42BPB, CDH5, CDHR2, CDK5RAP2, CDKN1A, CDKN2B, CDX2, CENPA, CFL1, CKAP5, CLASP1, CLASP2, CLIC4, CORO7, CRB1, CRB2
CRB3, CRK, CRKL, CRTAM, CTNNA1, CYP26B1, CYRIB, CYTH1, CYTH3, DACH1, DCHS2, DCTN1, DIAPH3, DLG1, DLG2, DLG3, DLG4, DLG5, DOCK2, DOCK7, DOCK8, DST, DYNLT1, ENKD1, EPHB1, ERBIN, EZR, FAM89B, FAP, FAT1, FBF1, FBXW11, FER, FERMT1, FEZ1, FGF10, FGF13, FLOT2, FOXF1, FOXJ1, FRMD4A, FRMD4B, FSCN1, FSCN2, FSCN3, FZD4, GATA3, GBF1, GJA1, GOLPH3
GPSM1, GPSM2, GSK3B, GSN, GSTP1, HDAC3, HES1, HES5, HTT, IFT20, IFT80, IGF1, ILK, INPPL1, ITGB1, JAM3, KANK1, KAT5, KCNJ8, KIAA1614, KIF20B, KIF25, KIF26B, KIF2C, KRIT1, LAMA1, LHX2, LLGL1, LLGL2, LMNA, LRP5, LRRC7, MAD2L1, MAP1B, MAP4, MAP7, MAPRE1, MARK2, MCPH1, MISP, MOS, MPP7, MSN, MTCL1, MYH9, MYO18A, MYO9A, NCKAP1, NCKAP1L, NDC80
NDE1, NDEL1, NDP, NHERF1, NPHP3, NSFL1C, NTN4, NUMA1, OOEP, OPHN1, PAFAH1B1, PAK1, PALS1, PARD3, PARD3B, PARD6A, PARD6B, PARD6G, PARVA, PARVB, PARVG, PATJ, PAX6, PDCD6IP, PDLIM1, PHLDB2, PKD1, PKHD1, PLEKHG3, PLK1, PRICKLE1, PRKCI, PRKCZ, PTK2, PTK7, PTPRJ, RAB10, RAB11FIP2, RAC1, RAC2, RAC3, RACK1, RAP1B, RHOA, RHOBTB1, RHOBTB2, RHOG, RHOJ, RHOQ, RHOU
RHOV, RICTOR, RIPOR2, ROCK1, ROCK2, RPGRIP1L, RUFY3, SAPCD2, SCRIB, SDCCAG8, SFRP5, SH3BP1, SHH, SHTN1, SIPA1L3, SKA1, SKA2, SKA3, SKP2, SLC9A1, SLC9A6, SMO, SNX27, SPAG5, SPDL1, SPINT2, SPN, SPRY1, SPRY2, SRPX, STK11, STK25, SYNE4, TCF15, TCIRG1, TEK, TRAF3IP2, TSPO, TTC8, UBXN2B, UST, VANGL2, WDPCP, WDR1, WEE1, WNT11, WNT5A, WNT7A, WNT7B, WWC1
ZW10